Reactions and enzymes of one metabolic pathway
1. malonamoyl-[OxyC acyl-carrier protein] + 8 malonyl-CoA = 18-carbamoyl-3,5,7,9,11,13,15,17-octaoxooctadecanoyl-[OxyC acyl-carrier protein] + 8 CO2 + 8 CoA
   enzyme: tetracycline polyketide synthase (EC 2.3.1.260)
   note: natural substrates, generic, protein
   ids: MetaCyc RXN-17985; BRENDA BR51885
2. ATP + Malonyl-CoA + L-Glutamine + H2O <=> AMP + Diphosphate + Malonamoyl-CoA + L-Glutamate
   enzyme:  (EC 6.3.5);  (EC 6.3.5.M2)
   note: The substrate of OxyD can be either malonyl-CoA or malonyl-ACP (see R11515).; natural substrates
   ids: KEGG R09195; MetaCyc RXN-17973
3. S-Adenosyl-L-methionine + Pretetramid <=> S-Adenosyl-L-homocysteine + 6-Methylpretetramide
   enzyme:  (EC 2.1.1);  (EC 2.1.1.M31)
   note: natural substrates
   ids: KEGG R09189; MetaCyc RXN-17982
4. C9-reduced nonaketamide-[OxyC acyl-carrier protein] + NADP+ = nonaketamide-[OxyC acyl-carrier protein] + NADPH + H+
   enzyme:  (EC 1.1.1.M31)
   note: natural substrates, generic, protein
   ids: MetaCyc RXN-17986
5. C9-reduced nonaketamide-[OxyC acyl-carrier protein] = nonaketamide monocyclic intermediate-[OxyC acyl-carrier protein] + H2O
   enzyme:  (EC 4.2.1.M9)
   note: natural substrates, generic, protein
   ids: MetaCyc RXN-17987
6. malonamoyl-CoA + OxyC acyl-carrier protein = malonamoyl-[OxyC acyl-carrier protein] + coenzyme A
   enzyme:  (EC 2.3.1.M29)
   note: natural substrates, generic, protein
   ids: MetaCyc RXN-17974
7. nonaketamide monocyclic intermediate-[OxyC acyl-carrier protein] = nonaketamide tricyclic intermediate-[OxyC acyl-carrier protein] + H2O
   enzyme:  (EC 4.2.1.M10)
   note: natural substrates, generic, protein
   ids: MetaCyc RXN-17984
8. nonaketamide tricyclic intermediate-[OxyC acyl-carrier protein] = pretetramide + OxyC acyl-carrier protein + H+
   enzyme:  (EC 5.5.1)
   note: natural substrates, generic, protein
   ids: MetaCyc RXN-17983
Gene names in square brackets are Swiss-Prot proteins with that EC number.

Pathway: 6-methylpretetramide biosynthesis (MetaCyc pathway; reactions matched in BKMS-react)